Reaction: 2 hydroxy hepta 2 4 diene 1 7 dioic acid (MNXM1093167) + H2O (WATER) = 2 4 dihydroxy hept 2 ene 1 7 dioic acid (MNXM1093168)
Not balanced or not checked.
Compounds:
- 2 hydroxy hepta 2 4 diene 1 7 dioic acid (MNXM1093167; biggM:hhdd)
- H2O (WATER; mnx:WATER), H2O, charge 0, SMILES [H]O[H]
- 2 4 dihydroxy hept 2 ene 1 7 dioic acid (MNXM1093168; biggM:hhed)

The same reaction in each source database:
- BiGG: 2 4 dihydroxy hept 2 ene 1 7 dioic acid C7H10O6 = H2O H2O + 2 hydroxy hepta 2 4 diene 1 7 dioic acid C7H8O5

Names: hydratase

Source identifiers: BiGG HHDDH
MetaNetX MNXR158169
